Relations of Homo sapiens CDCA2 in PhosphoSitePlus, through Pathway Commons

CDCA2 has its phosphorylation controlled by AURKB [PMID 21406692, 21712546, 21983960, 22617229, 23186163, 23312004 and 6 more]; CDK1 [PMID 18669648, 19690332, 21712546, 21820363, 22496350, 22617229 and 2 more].